Pathway figure: Systems pharmacology assessment of the 5-fluorouracil pathway
Paper: Systems pharmacology assessment of the 5-fluorouracil pathway. Filipe A Muhale, et al. Pharmacogenomics. ;12(3):341-350. PMC3124653, F6
Candidate Homo sapiens genes, from OCR of the figure and alias matching: DPYS, UPB1, DPYD, TK1, FDXR, FASLG, UPP1, UMPS, NFKB1, UCK2, UNG, TP53, TYMS, DUT, DTYMK, GGH, MTHFR, NME2, FPGS, NME1, DHFR, RRM1, RRM2
Candidate Mus musculus genes, from OCR of the figure and alias matching: Dpys, Upb1, Dpyd, Tk1, Fdxr, Upp1, Umps, Nfkb1, Uck2, Ung, Tyms, Dut, Dtymk, Ggh, Mthfr, Nme2, Fpgs, Nme1, Dhfr, Rrm1, Rrm2

Caption: (A) Phenotypes were: moderate sensitivity (orange, mean fold change of IC50 for active genes of 5 or less), strongly sensitive (red, mean fold change of IC50 for active genes >5), resistant (green, mean fold change of IC50 for active genes >2) and normal (yellow, no significant change in IC50). (B) Modified 5-fluorouracil drug pathway highlighting the gene modulators prioritized by RNAi strategy.Adapted with permission from [].
